EC 4.4.1.17: Holocytochrome-c synthase (BRENDA) (part 1 of 2)
Reaction: Holocytochrome c = apocytochrome c + heme
Class: Lyases > Carbon-sulfur lyases > Carbon-sulfur lyases (only sub-subclass identified to date)
Synonyms: CCHL, ccsA1, cyc2p, CYC3, cytochrome c heme lyase, Cytochrome c heme-lyase, Cytochrome c synthase, HCC synthase, HCCS, heme lyase, holocytochrome c synthase, Holocytochrome c synthetase, Holocytochrome c-type synthase, Holocytochrome-C synthase, Holocytochrome-C-type synthase, Synthetase, holocytochrome c, System III
KEGG pathways: Porphyrin metabolism
MetaCyc pathways: cytochrome c biogenesis (system II type); cytochrome c biogenesis (system III type)

Enosawa, S.; Ohashi, A. Localization of enzyme for heme attachment to apocytochrome c in yeast mitochindria (1986), Biochem. Biophys. Res. Commun., 141, 1145-1150.
Organisms: Saccharomyces cerevisiae
Protein: baker's yeast, wild-type strain D273-10B
Natural substrates and products: Apocytochrome c + heme -> ? (enzyme for the covalent attachment of heme to apocytochrome c)
Substrates and products: Apocytochrome c + heme -> Holocytochrome c
Specific activity: enzyme activity increases after solubilization from the membrane with Triton X-100
Localisation: integral to membrane; mitochondrial inner membrane (integral membrane protein, facing cytoplasmic surface); mitochondrion (integral membrane protein of inner membrane (facing cytoplasmic surface)); mitochondrion (mitoplast)
Purification: partial, solubilization by Triton X-100

Dumont, M.; Ernst, J.F.; Hampsey, D.M.; Sherman, F. Identification and sequence of the gene encoding cytochrome c heme lyase in the yeast Sacchomyces cerevisiae (1987), EMBO J., 6, 235-241.
Organisms: Saccharomyces cerevisiae
Protein: baker's yeast, strain D311-3A or B-7034 and cyc3-multi-copy mutant strain B-6868-1; strain D311-3A or B-7034, and cyc3-multi-copy mutant strain B-6868-1
Substrates and products: Apocytochrome c + heme -> Holocytochrome c; no substrate is cytochrome c1; no activity with cytochrome c1
Localisation: mitochondrial inner membrane; mitochondrion
Molecular weight: 30080 Da (predicted from gene sequence)
Temperature optimum: 30 °C (assay at)
Cloning: Saccharomyces cerevisiae gene CYC3

Nicholson, D.W.; Köhler, H.; Neupert, W. Import of cytochrome c into mitochondria. Cytochrome c heme lyase (1987), Eur. J. Biochem., 164, 147-157.
Organisms: Neurospora crassa
Protein: wild-type strain 74A
Substrates and products: Apocytochrome c + heme -> Holocytochrome c (catalyzes covalent attachment of heme group to two cysteine residues in the protein); distinct from apocytochrome c binding protein
Cofactors: NADH (activation); NADPH (activation)
Activators (+): Cytosolic factor (requirement); glutathione (activation); independent of a potential across the inner mitochondrial membrane generated by N,N,N',N'-tetramethyl-p-phenylenediamine/ascorbate; NADH (10fold activation between 1 and 10 mM of NADH); NADPH (about half of the activation observed with NADH)
Inhibitors (-): Deuterohemin (r; reversible inhibition); hemin (at concentrations higher than 0.002 mM; at higher concentrations); N-ethylmaleimide (kinetics, in vivo; pretreatment of reticulocyte lysates with N-ethylmaleimide results in nearly complete inactivation)
Specific activity: activity is independent of a potential across the inner mitochondrial membrane generated by N,N,N',N'-tetramethyl-p-phenylenediamine/ascorbate, requires an unidentified cytosolic factor
Localisation: mitochondrial inner membrane; mitochondrion (intermembrane space); soluble
Source tissue: hypha
pH optimum: 7
pH range: 5.5-8.5 (about half-maximal activity at pH 5.5 and 8.5)
Temperature optimum: 25 °C
Purification: partial; partial, subfractionation of mitochondria with digitonin

Lill, R.; Stuart, R.A.; Drygas, M.E.; Nargang, F.E.; Neupert, W. Import of cytochrome c heme lyase into mitochondria: a novel pathway into the intermembarne space (1992), EMBO J., 11, 449-456.
Organisms: Neurospora crassa
Protein: wild-type strain 74A
Natural substrates and products: Apocytochrome c + heme -> ? (during its import into mitochondria)
Substrates and products: Apocytochrome c + heme -> Holocytochrome c (catalyzes covalent attachment of heme group to two cysteine residues in the protein)
Localisation: integral to membrane; mitochondrial inner membrane; mitochondrial intermembrane space (novel, non-conservative import pathway: the enzyme precursor is translocated into mitochondria using the MOM19-GIP receptor complex in the outer membrane, independent of ATP-hydrolysis and electrochemical potential as external energy source); mitochondrion (intermembrane space); mitochondrion (novel, non-conservative import pathway: the enzyme precursor is translocated into mitochondria using the MOM19-GIP receptor complex in the outer membrane, independent of ATP-hydrolysis and electrochemical potential as external energy source)
Source tissue: hypha
Purification: partial

Zollner, A.; R๖del, G.; Haid, A. Molecular cloning and characterization of the Saccharomyces cerevisiae CYT2 gene encoding cytochrome-c1-heme lyase (1992), Eur. J. Biochem., 207, 1093-1100.
Organisms: Neurospora crassa, Saccharomyces cerevisiae
Substrates and products: Apocytochrome c + heme -> Holocytochrome c [Saccharomyces cerevisiae, Neurospora crassa]; Saccharomyces cerevisiae has another, similar enzyme: cytochrome-c1-heme lyase [Saccharomyces cerevisiae]
Molecular weight: comparison of amino acid sequence of Saccharomyces cerevisiae and Neurospora crassa enzymes to that of Saccharomyces cerevisiae cytochrome-c1-heme lyase [Saccharomyces cerevisiae]

Drygas, M.E.; Lambowitz, A.M.; Nargang, F.E. Cloning and analysis of the Neurospora crassa gene for cytochrome c heme lyase (1989), J. Biol. Chem., 264, 17897-17906.
Organisms: Neurospora crassa
Substrates and products: Apocytochrome c + heme -> Holocytochrome c
Cloning: Neurospora crassa

Schaefer, L.; Ballabio, A.; Zoghbi, H.Y. Cloning and characterization of a putative human holocytochrome c-type synthetase gene (HCCS) isolated from the critical region for microphthalmia with linear skin defects (MLS) (1996), Genomics, 34, 166-172.
Organisms: Homo sapiens, Mus musculus
Protein: HCCS (P53701) (possibly associated with microphtalmia with linear skin defects syndrome) [Homo sapiens]; Hccs (P53702) [Mus musculus]
Substrates and products: Apocytochrome c + heme -> Holocytochrome c [Homo sapiens]
Cloning: cloning in Escherichia coli [Homo sapiens, Mus musculus]

Steiner, H.; Zollner, A.; Haid, A.; Neupert, W.; Lill, R. Biogenesis of mitochondrial heme lyases in yeast. Import and folding in the intermembrane space (1995), J. Biol. Chem., 270, 22842-22849.
Organisms: Saccharomyces cerevisiae
Substrates and products: Apocytochrome c + heme -> Holocytochrome c
Localisation: mitochondrial intermembrane space (enzyme is transported into the intermembrane space via a direct sorting pathway, that can occur in absence of external energy sources)
Cloning: expression in Escherichia coli

Tong, J.; Margoliash, E. Cytochrome c heme lyase activity of yeast mitochondria (1998), J. Biol. Chem., 273, 25695-25702.
Organisms: Saccharomyces cerevisiae
Substrates and products: Apocytochrome c + heme -> Holocytochrome c
Inhibitors (-): Holocytochrome c (competitive inhibition)
Ki: 0.096 mM for Holocytochrome c (pH 7.4, 30°C)
KM: Km values for holocytochrome c using mitochondria and mitoplasts from several yeast strains
Specific activity: method for determination of activity by HPLC
Localisation: mitochondrion

Ren, Q.; Ahuja, U.; Thony-Meyer, L. A bacterial cytochrome c heme lyase. CcmF forms a complex with the heme chaperone CcmE and CcmH but not with apocytochrome c (2002), J. Biol. Chem., 277, 7657-7663.
Organisms: Escherichia coli
Substrates and products: Apocytochrome c + heme -> Holocytochrome c (reaction is catalyzed by a complex formed by two enzymes: CcmF and CcmH)
Cloning: expression in Escherichia coli

Bernard, D.G.; Gabilly, S.T.; Dujardin, G.; Merchant, S.; Hamel, P.P. Overlapping specificities of the mitochondrial cytochrome c and c1 heme lyases (2003), J. Biol. Chem., 278, 49732-49742.
Organisms: Homo sapiens, Mus musculus, Saccharomyces cerevisiae
Protein: HCCS (P53701) [Homo sapiens]; Hccs (P53702) [Mus musculus]
Substrates and products: Apocytochrome c + heme -> Holocytochrome c [Saccharomyces cerevisiae, Homo sapiens, Mus musculus]; apocytochrome c1 + heme -> holocytochrome c1 [Saccharomyces cerevisiae, Homo sapiens, Mus musculus]
Cloning: expression in Escherichia coli [Saccharomyces cerevisiae]; heterologous expression in a multicopy yeast vector [Homo sapiens, Mus musculus]

Cervera, A.M.; Gozalbo, D.; McCreath, K.J.; Gow, N.A.R.; Martinez, J.P.; Casanova, M. Molecular cloning and characterization of a Candida albicans gene coding for cytochrome c heme lyase and a cell wall-related protein (1998), Mol. Microbiol., 30, 67-81.
Organisms: Candida albicans
Protein: CYC3 (P53700) (gene CaCYC3, 45% homology to the gene CYC3 of Saccharomyces cerevisiae)
Substrates and products: Apocytochrome c + heme -> Holocytochrome c
Localisation: mitochondrion (detected by Western analysis)
Cloning: cloning of the gene CaCYC3 in Escherichia coli

Bernard, D.G.; Quevillon-Cheruel, S.; Merchant, S.; Guiard, B.; Hamel, P.P. Cyc2p, a membrane-bound flavoprotein involved in the maturation of mitochondrial c-type cytochromes (2005), J. Biol. Chem., 280, 39852-39859.
Organisms: Saccharomyces cerevisiae
Activators (+): FAD+
Localisation: mitochondrial inner membrane (separation of mitochondrial inner and outer membrane on a sucrose gradient)
Molecular weight: 33000 Da (SDS-PAGE)
Names used: cyc2p (cytochrome c assembly flavoprotein)

Wimplinger, I.; Morleo, M.; Rosenberger, G.; Iaconis, D.; Orth, U.; Meinecke, P.; Lerer, I.; Ballabio, A.; Gal, A.; Franco, B.; Kutsche, K. Mutations of the mitochondrial holocytochrome c-type synthase in X-linked dominant microphthalmia with linear skin defects syndrome (2006), Am. J. Hum. Genet., 79, 878-889.
Organisms: Homo sapiens
Protein: female patients with microphthalmia with linear skin defects syndrome, i.e. MLS or MIDAS
Localisation: mitochondrion
Variants: DELTA197-268 (mutation identified in female patient with microphthalmia with linear skin defects syndrome. In contrast to wild-type, mutant protein is unable to complement a Saccharomyces cerevisiae mutant deficient in the yeast enzyme ortholog. Upon expression in CHO-K1 cells, mutant protein fails to be sorted to mitochondria. Mutation results in disturbance of both oxidative phosphorylation and the balance between apoptosis and necrosis); R217C (mutation identified in female patient with microphthalmia with linear skin defects syndrome. In contrast to wild-type, mutant protein is unable to complement a Saccharomyces cerevisiae mutant deficient in the yeast enzyme ortholog. Mutation results in disturbance of both oxidative phosphorylation and the balance between apoptosis and necrosis)
Application: medicine (identification of mutations R217C and DELTA197-268 in female patients with microphthalmia with linear skin defects syndrome. In contrast to wild-type, mutant proteins are unable to complement a Saccharomyces cerevisiae mutant deficient in the yeast enzyme ortholog. Mutation results in disturbance of both oxidative phosphorylation and the balance between apoptosis and necrosis. Upon expression in CHO-K1 cells, mutant DELTA197-268 protein fails to be sorted to mitochondria)
Names used: HCCS

Kiryu-Seo, S.; Gamo, K.; Tachibana, T.; Tanaka, K.; Kiyama, H. Unique anti-apoptotic activity of EAAC1 in injured motor neurons (2006), EMBO J., 25, 3411-3421.
Organisms: Mus musculus
Natural substrates and products: during apoptotic stimuli, enzyme translocates to outside the mitochondria, and binds to and suppresses the X-linked inhibitor of apoptosis protein XIAP, leading to activation of caspase-3. The N-terminus of the neuronal glutamate transporter excitatory amino-acid carrier 1 EAAC1 can bind to enzyme which interferes with the enzyme-XIAP association
Localisation: mitochondrion (during apoptotic stimuli, enzyme translocates to outside the mitochondria, and binds to and suppresses the X-linked inhibitor of apoptosis protein XIAP, leading to activation of caspase-3. The N-terminus of the neuronal glutamate transporter excitatory amino-acid carrier 1 EAAC1 can bind to enzyme which interferes with the enzyme-XIAP association)
Subunits: the N-terminus of the neuronal glutamate transporter excitatory amino-acid carrier 1 EAAC1 can bind to enzyme

Hartshorne, R.S.; Kern, M.; Meyer, B.; Clarke, T.A.; Karas, M.; Richardson, D.J.; Simon, J. A dedicated haem lyase is required for the maturation of a novel bacterial cytochrome c with unconventional covalent haem binding (2007), Mol. Microbiol., 64, 1049-1060.
Organisms: Wolinella succinogenes
Substrates and products: apo-MccA + heme -> holo-MccA (MccA contains seven conventional heme-binding motifs and a CX15CH sequence involved in binding of an additional heme catalyzed by a specific lyase enzyme; product: octaheme protein)
Variants: in enzyme deletion mutant, maturation of c-type cytochromes produced under fumarate- and nitrate-respiring conditions is not affected. The mutant grows normally by respiratory nitrate ammonification with formate as electron donor. Cytochrome c protein MccA is not detectable by heme staining in mutant cells from stationary growth phase. In exponential growth phase, reduced amounts of transiently formed MccA are detectable
Names used: ccsA1

Kemmer, D.; McHardy, L.M.; Hoon, S.; Reberioux, D.; Giaever, G.; Nislow, C.; Roskelley, C.D.; Roberge, M. Combining chemical genomics screens in yeast to reveal spectrum of effects of chemical inhibition of sphingolipid biosynthesis (2009), BMC Microbiol., 9, 9-9.
Organisms: Saccharomyces cerevisiae
Substrates and products: Apocytochrome c + heme -> Holocytochrome c
Names used: cytochrome c heme lyase

Drenckhahn, J.D.; Schwarz, Q.P.; Gray, S.; Laskowski, A.; Kiriazis, H.; Ming, Z.; Harvey, R.P.; Du, X.J.; Thorburn, D.R.; Cox, T.C. Compensatory growth of healthy cardiac cells in the presence of diseased cells restores tissue homeostasis during heart development (2008), Dev. Cell, 15, 521-533.
Organisms: Mus musculus
Substrates and products: Apocytochrome c + heme -> Holocytochrome c; apocytochrome c1 + heme -> holocytochrome c1
Source tissue: heart
Names used: HCCS

Qidwai, K.; Pearson, D.; Patel, G.; Pober, B.; Immken, L.; Cheung, S.; Scott, D. Deletions of Xp provide evidence for the role of holocytochrome c-type synthase (HCCS) in congenital diaphragmatic hernia (2010), Am. J. Med. Genet. A, 152, 1588-1590.
Organisms: Homo sapiens
Protein: HCCS (P53701)
Application: medicine (patient with deletion of the HCCS gene, diagnosis of a microphthalmia with linaer skin defects syndrome. Patient showed bilateral microphthalmia with optic atrophy, a congenital cataract, linear vascular lesions on the cheeks, neck and nose, apparently small, cupped poorly formed ears, anteverted nares, small areolae, a prominent xiphoid, an apparently small phallus, and right cryptorchidism. He had a patent ductus arteriosus, a patent foramen ovale and severe pulmonary hypertension attributed to pulmonary hypoplasia. Head ultrasound showed bilateral ventriculomegaly and agenesis of the corpus callosum. He also had poor tone and diminished reflexes on neurological examination. Patient died at 4 days of age)

Stevens, J.M.; Zhang, Y.; Muthuvel, G.; Sam, K.A.; Allen, J.W.; Ferguson, S.J. The mitochondrial cytochrome c N-terminal region is critical for maturation by holocytochrome c synthase (2011), FEBS Lett., 585, 1891-1896.
Organisms: Saccharomyces cerevisiae
Substrates and products: apo-iso-1 cytochrome c + heme -> holocytochrome c (single residue variants of five conserved N-terminal residues G6A, K10A, G11A, F15A and R18A of Saccharomyces cerevisiae iso-1 cytochrome c. F15A replacement, corresponding to F10 in the horse cytochrome c, is not matured at all. G6A, K10A, G11A, and R18A variants are matured); Apocytochrome c + heme -> Holocytochrome c (chimeric substrate comprising a short Saccharomyces cerevisiae mitochondrial cytochrome c N-terminal region plus the C-terminal sequence, including the CXXCH heme-binding motif, of Paracoccus denitrificans cytochrome c that is not otherwise processed by HCCS. Saccharomyces cerevisiae HCCS is able to attach heme to the chimeric protein); Apocytochrome c + heme -> Holocytochrome c (chorse cytochrome c, recombinant substrate with mutations D2A, E4A, K5A, G6A, K7A, K8A and F10A. For the D2A, E4A and K7A variants, heme attachment is not attenuated by the amino acid replacements. The G6A and F10A variants are not matured at detectable levels.K5A and K8A variants of horse cytochrome c are also matured at similar levels to the wild type protein)
Localisation: mitochondrion
Names used: HCCS; heme lyase

Corvest, V.; Murrey, D.A.; Bernard, D.G.; Knaff, D.B.; Guiard, B.; Hamel, P.P. c-type cytochrome assembly in Saccharomyces cerevisiae: a key residue for apocytochrome c1/lyase interaction (2010), Genetics, 186, 561-571.
Organisms: Saccharomyces cerevisiae
Substrates and products: apocytochrome c1 + heme -> holocytochrome c1 (apocytochrome c1 mutant with a CAPCH heme-binding site instead of the wild-type CAACH is substrate of holocytochrome-c synthase and strictly dependent upon the presence of putative redox protein Cyc2p for assembly. The identity of the second intervening residue in the CXXCH motif is the key in determining the holocytochrome-c synthase-dependent versus holocytochrome-c1 synthase-dependent assembly of holocytochrome c1)

Babbitt, S.E.; San Francisco, B.; Bretsnyder, E.C.; Kranz, R.G. Conserved residues of the human mitochondrial holocytochrome C synthase mediate interactions with heme (2014), Biochemistry, 53, 5261-5271.
Organisms: Homo sapiens
Protein: HCCS (P53701)
Natural substrates and products: Apocytochrome c + heme -> Holocytochrome c
Substrates and products: Apocytochrome c + heme -> Holocytochrome c (the catalytic function of the enzyme depends on its ability to coordinate interactions between its substrates: heme and cytochrome c, four-step model describing enzyme-mediated cytochrome c assembly, identifying conserved histidine residue 154 as an axial ligand to the heme iron, overview. The enzyme contains two heme-binding domains, heme contacts mediated by residues within these domains modulate the dynamics of heme binding and contribute to the stability of the enzyme-heme-cytochrome c steady state ternary complex. While some residues are essential for initial heme binding, others impact the subsequent release of the holocytochrome c product)
Function: metabolism (the enzyme is the primary component of the eukaryotic cytochrome c biogenesis pathway, known as System III); physiological function (C-type cytochromes are distinguished by the covalent attachment of a heme cofactor, a modification that is typically required for its subsequent folding, stability, and function. Heme attachment takes place in the mitochondrial intermembrane space and, in most eukaryotes, is mediated by holocytochrome c synthase)
Localisation: mitochondrion
Variants: E159A (site-directed mutagenesis of a domain II residue, the mutant shows altered heme binding compared to the wild-type enzyme); E159D (site-directed mutagenesis of a domain II residue, the mutant shows altered heme binding compared to the wild-type enzyme); E159K (site-directed mutagenesis of a domain II residue, the mutant shows altered heme binding compared to the wild-type enzyme); M130A (site-directed mutagenesis of a domain I residue, the mutant shows altered heme binding compared to the wild-type enzyme); the mutants show altered heme binding with and/or without presence of cytochrome c, overview; N128A (site-directed mutagenesis of a domain I residue, the mutant shows altered heme binding compared to the wild-type enzyme); N128A/M130A (site-directed mutagenesis of domain I residues, the mutant shows altered heme binding compared to the wild-type enzyme); N155A (site-directed mutagenesis of a domain II residue, the mutant shows altered heme binding compared to the wild-type enzyme); P121A (site-directed mutagenesis of a domain I residue, the mutant shows altered heme binding compared to the wild-type enzyme); W118A (site-directed mutagenesis of a domain I residue, the mutant shows altered heme binding compared to the wild-type enzyme); Y120A (site-directed mutagenesis of a domain I residue, the mutant shows altered heme binding compared to the wild-type enzyme); Y120A/P121A (site-directed mutagenesis of domain I residues, the mutant shows altered heme binding compared to the wild-type enzyme)
Cloning: recombinant coexpression of GST-tagged wild-type and mutant enzymes with cytochrome c in Escherichia coli strain RK103 membranes
Purification: recombinant GST-tagged wild-type and mutant enzymes and cytochrome c from Escherichia coli strain RK103 membranes by ultracentrifugation, glutahione affinity chromatographyand ultrafiltration
Names used: HCCS; holocytochrome c synthase

Moore, R.L.; Stevens, J.M.; Ferguson, S.J.; FEBS Lett. 585, 3415-3419 (2011) Mitochondrial cytochrome c synthase: CP motifs are not necessary for heme attachment to apocytochrome c
Organisms: Saccharomyces cerevisiae
Natural substrates and products: Apocytochrome c + heme -> Holocytochrome c
Function: the CP motifs, commonly found in heme-binding proteins, are not required for enzyme activity of te Saccharomyyces cerevisiae enzyme, while mutations in the human enzyme on the C-terminal side of the CP motifs cause disease states of microphthalmia with linear skin defects due to abolished or drastically attenuated holocytochrome c production
Variants: C26A (site-directed mutagenesis of CP-motif 1 of the enzyme, the mutant shows activity similar to the wild-type enzyme); C26A/C42A (site-directed mutagenesis of both CP-motifs of the enzyme, the mutant shows activity similar to the wild-type enzyme); C26A/P27A (site-directed mutagenesis of CP-motif 1 of the enzyme, the mutant shows activity similar to the wild-type enzyme); C42A (site-directed mutagenesis of CP-motif 2 of the enzyme, the mutant shows activity similar to the wild-type enzyme); C42A/P43A (site-directed mutagenesis of CP-motif 2 of the enzyme, the mutant shows activity similar to the wild-type enzyme); E133A (site-directed mutagenesis, the mutant shows highly reduced activity compared with the wild-type enzyme); E133K (site-directed mutagenesis, the mutant shows highly reduced activity compared with the wild-type enzyme); R199A (site-directed mutagenesis, almost inactive mutant); R199C (site-directed mutagenesis, almost inactive mutant)
Temperature optimum: 37 °C (assay at)
Cloning: recombinant expression of His-tagged wild-type enzyme and mutants in Escherichia coli strain BL21(DE3) cytoplasm, coexpression with Equus caballus cytochrome c
Names used: HCCS; heme lyase; holocytochrome c synthase

Zhang, Y.; Stevens, J.M.; Ferguson, S.J. Substrate recognition of holocytochrome c synthase: N-terminal region and CXXCH motif of mitochondrial cytochrome c (2014), FEBS Lett., 588, 3367-3374.
Organisms: Saccharomyces cerevisiae
Natural substrates and products: Apocytochrome c + heme -> Holocytochrome c
Substrates and products: Apocytochrome c + heme -> Holocytochrome c (Equus caballus heart cytochrome c or Strep-tagged Saccharomyces cerevisiae cytochrome c are coexpressed in Escherichia coli strain BL21(DE3) with Saccharomyces cerevisiae holocytochrome c synthase. No product synthesis from truncated cytochrome c1 mutants G29X, H45X and K60X, with the X indicating the position of the inserted stop codon); the CXXCH motif and the N-terminus of the apocytochrome polypeptide are important protein-protein recognition motifs in enzyme-substrate interaction, the N-terminal region of the mitochondrial cytochrome c sequence is critical for attachment of heme to apocytochrome c
Localisation: mitochondrion
Variants: C15A (site-directed mutagenesis, cytoplasm-targeted mutant, the mutant is matured and undergoes heme attachment like the wild-type enzyme); C18A (site-directed mutagenesis, cytoplasm-targeted mutant, the mutant does not undergo heme attachment); F15A (site-directed mutagenesis, periplasm-targeted mutant, the mutant variant does not produce holocytochrome c); F15E (site-directed mutagenesis, periplasm-targeted mutant, the mutant variant does not produce holocytochrome c); F15I (site-directed mutagenesis, periplasm-targeted mutant, the mutant shows reduced holocytochrome c production compared to the wild-type enzyme); F15W (site-directed mutagenesis, periplasm-targeted mutant, the mutant shows reduced holocytochrome c production compared to the wild-type enzyme); F15Y (site-directed mutagenesis, periplasm-targeted mutant, the mutant shows unaltered holocytochrome c production like the wild-type enzyme); H19K (site-directed mutagenesis, cytoplasm-targeted mutant, the mutant does not undergo heme attachment); H19M (site-directed mutagenesis, cytoplasm-targeted mutant, the mutant does not undergo heme attachment); H19R (site-directed mutagenesis, cytoplasm-targeted mutant, the mutant does not undergo heme attachment); construction of T17, K16, G29, H45, and K60 deletion mutants and of a mutant with periplasmic targeting sequence
Cloning: coexpression of the wild-type enzyme with periplasmic targeting sequence and addition of the Pseudomonas aeruginosa cytochrome c551/552 pre-sequence, and mutant enzymes with Equus caballus heart cytochrome c or Strep-tagged Saccharomyces cerevisiaecytochrome c in Escherichia coli strain BL21(DE3)
Names used: HCC synthase; HCCS; holocytochrome c synthase

Babbitt, S.E.; San Francisco, B.; Mendez, D.L.; Lukat-Rodgers, G.S.; Rodgers, K.R.; Bretsnyder, E.C.; Kranz, R.G. Mechanisms of mitochondrial holocytochrome c synthase and the key roles played by cysteines and histidine of the heme attachment site, CysXXCysHis (2014), J. Biol. Chem., 289, 28795-18807.
Organisms: Homo sapiens
Protein: HCCS (P53701)
Natural substrates and products: Apocytochrome c + heme -> Holocytochrome c
Substrates and products: Apocytochrome c + heme -> Holocytochrome c (the enzyme attaches heme to wild-type cytochrome, and to mutant cytochromes containing individual cysteine, histidine, and double cysteine of conserved motif CXXCH, but not the mutant with triple cysteine/histidine substitutions, overview. His19 in cytochrome c is important for 1. to provide the second axial ligand to the heme iron in preparation for covalent attachment, 2. to spatially position the two cysteinyl sulfurs adjacent to the two heme vinyl groups for thioether formation, and 3. to aid in release of the holocytochrome c from the enzyme's active site. Substitutions of His19 in cytochrome c to seven other residues (G,A,M,R,K,C,Y) show that only mutant H19M is able to carry out these three roles, albeit at lower efficiencies than the wild-type His19. The histidine in the CXXCH motif acts as an axial ligand to the heme iron)
Function: physiological function (for mitochondrial cytochrome c assembly, the enzyme binds heme and apocytochrome c substrate to catalyze a covalent attachment of heme by thioether bonds between heme vinyl groups and a conserved CXXCH motif of cytochrome c/c1, and subsequently releases holocytochrome c for proper folding to its native structure, mechanism of assembly, overview)
Localisation: mitochondrion
Variants: C15S (the HCCS:cyt c C15S and C18A mutants support the formation of single thioether cross-links between the heme and cyt c at the vinyl position alternate to the mutation); C18A (the HCCS:cyt c C15S and C18A mutants support the formation of single thioether cross-links between the heme and cyt c at the vinyl position alternate to the mutation)
Cloning: recombinant coexpression of the GST-tagged enzyme with cytochrome c mutants, containing individual cysteine, histidine, double cysteine, and triple cysteine/histidine substitutions of conserved motif CXXCH, in Escherichia coli strain RK103 membranes, single and double mutants form a complex with the enzyme but not the triple mutant
Purification: recombinant GST-tagged enzyme and cytochrome c mutants from Escherichia coli strain RK103 membranes by ultracentrifugation, glutahione affinity chromatographyand ultrafiltration
Names used: HCCS; holocytochrome c synthase

Kleingardner, J.G.; Bren, K.L. Comparing substrate specificity between cytochrome c maturation and cytochrome c heme lyase systems for cytochrome c biogenesis (2011), Metallomics, 3, 396-403.
Organisms: Saccharomyces cerevisiae
Protein: CYC3 (P06182)
Natural substrates and products: Apocytochrome c + heme -> Holocytochrome c
Substrates and products: Apocytochrome c + heme -> Holocytochrome c (activity of the recombinant enzyme with several mutant variants of holocytochrome c552 from Hydrogenobacter thermophilus coexpressed in Escherichia coli in cytoplasm and periplasm, respectively, and enzyme activity with several cytocohrome variants from Equus caballus in Escherichia coli cells, heme attachment motifs, overview); the enzyme shares the ability of CCM, i.e. System I, the cytochrome c maturation system, found in many bacteria and commonly employed in the maturation of bacterial cytochromes c in Escherichia coli-based expression systems, to mature hemes c with extended heme attachment motifs, comparison of System I and cytochrome c heme lyase, i.e. System III, substrate specificities, overview
Function: evolution (at least five heme c maturation systems have been identified: Systems I, II, III, IV, and V. System I, the cytochrome c maturation (CCM) system, involves genes ccmA-H5 and is found in various bacteria and in plant mitochondria. System I matures cytochromes c in the periplasmic space of bacteria. System II, cytochrome c synthesis (CCS), consists of four modular components and occurs in various bacteria as well as the thylakoid membranes of plants and algae. System III, also called cytochrome c heme lyase (CCHL), is a single enzyme found in the mitochondria of fungi, vertebrates and invertebrates); construction endogenous holocytochrome c mutant variant with a CX3CH motif. The second X residue in the heme binding motif of cyt c1 (CXXCH) is important for its recognition as a substrate by the enzyme
Localisation: mitochondrion
Cloning: expression of the enzyme in Escherichia coli cytosplasm, coexpression with several mutant variants of holocytochrome c552 from Hydrogenobacter thermophilus, the latter are expressed in the periplasm, or several cytochrome c variants from Equus caballus
Application: molecular biology (system III, cytochrome c heme lyase, is an enzyme found in the mitochondria of many eukaryotes, which is used for heterologous expression of mitochondrial holocytochromes c)
Names used: CCHL; CYC3; cytochrome c heme lyase; System III

San Francisco, B.; Bretsnyder, E.C.; Kranz, R.G. Human mitochondrial holocytochrome c synthases heme binding, maturation determinants, and complex formation with cytochrome c (2013), Proc. Natl. Acad. Sci. USA, 110, E788-E797.
Organisms: Homo sapiens
Protein: HCCS (P53701)
Natural substrates and products: Apocytochrome c + heme -> Holocytochrome c
Substrates and products: Apocytochrome c + heme -> Holocytochrome c (conserved His154 is the key ligand to the heme iron, formation of the enzyme-heme complex serves as the platform for interaction with apocytochrome c, the heme is the central molecule mediating contact between enzyme and apocytochrome c. Conserved His19 of the CXXCH motif in apocytochrome c supplies the second axial ligand to heme in the trapped enzyme-heme-cytochrome c complex. Molecular mechanisms, overview); substrate specificity of the human enzyme, overview. Engineering of a bacterial cytochrome c into a robust substrate for the human enzyme, overview
Function: physiological function (cytochrome c, an essential electron carrier in mitochondria and a critical component of the apoptotic pathway, contains a heme cofactor covalently attached to the protein at a conserved CXXCH motif requiring the mitochondrial protein holocytochrome c synthase)
Localisation: mitochondrial membrane (membrane-bound)
Subunits: x * 57000, recombinant GST-tagged enzyme, SDS-PAGE
Molecular weight: 57000 Da (x * 57000, recombinant GST-tagged enzyme, SDS-PAGE)
Cloning: coexpression of N-terminally GST-tagged wild-type enzyme with endogenous heme and in complex with its cognate human apocytochrome c and mutants in Escherichia coli
Purification: wild-type membrane-bound human GST-tagged enzyme with endogenous heme and in complex with its cognate human apocytochrome c and mutants from Escherichia coli
Names used: HCCS; Holocytochrome c synthetase